phosphatidylserine biosynthetic process (GO:0006659), phosphatidylethanolamine biosynthetic process (GO:0006646) and phosphatidylcholine biosynthetic process (GO:0006656)
GO-CAM causal activity model. Organism: Schizosaccharomyces pombe.
Ale1 ? ADDED
Gene products: ale1, bbl1, cho1, cho2, cts1, ect1, eki1, ept1, gem1, mdm10, mdm12, mdm34, mmm1, ndk1, pcy1, pld1, pls1, pps1, psd1, psd2, psd3, ptp4

Activities in causal order:
1. 1-acylglycerol-3-phosphate O-acyltransferase activity, enabled by ale1 [GO_REF:0000033]
   1-acyl-sn-glycerol 3-phosphate(2-) (located in endoplasmic reticulum membrane) + acyl-CoA(4-) (located in endoplasmic reticulum) => 1,2-diacyl-sn-glycerol 3-phosphate(2-) (located in endoplasmic reticulum membrane) + coenzyme A(4-) (located in endoplasmic reticulum) [GO_REF:0000033]
   occurs in: endoplasmic reticulum membrane [GO_REF:0000036]
   part of: glycerophospholipid biosynthetic process [GO_REF:0000033]
2. 1-acylglycerophosphocholine O-acyltransferase activity, enabled by ale1 [GO_REF:0000033]
   acyl-CoA(4-) (located in endoplasmic reticulum) + 1-O-acyl-sn-glycero-3-phosphocholine (located in endoplasmic reticulum) => 1,2-diacyl-sn-glycero-3-phosphocholine (located in endoplasmic reticulum membrane) + coenzyme A(4-) (located in endoplasmic reticulum) [GO_REF:0000033]
   occurs in: endoplasmic reticulum membrane [GO_REF:0000036]
   part of: phosphatidylcholine biosynthetic process [GO_REF:0000111]
3. 1-acylglycerophosphoethanolamine O-acyltransferase activity, enabled by ale1 [GO_REF:0000116]
   acyl-CoA(4-) (located in endoplasmic reticulum) + 1-acyl-sn-glycero-3-phosphoethanolamine zwitterion (located in endoplasmic reticulum membrane) => 1,2-diacyl-sn-glycero-3-phosphoethanolamine zwitterion (located in endoplasmic reticulum membrane) + coenzyme A(4-) (located in endoplasmic reticulum) [GO_REF:0000033, GO_REF:0000116]
   occurs in: endoplasmic reticulum membrane [GO_REF:0000036]
   part of: phosphatidylethanolamine biosynthetic process [GO_REF:0000111]
4. CDP-diacylglycerol-serine O-phosphatidyltransferase activity, enabled by pps1 [PMID 1324908, PMID 17905925]
   CDP-diacylglycerol(2-) (located in endoplasmic reticulum membrane) + L-serine zwitterion (located in endoplasmic reticulum) => 3-sn-phosphatidyl-L-serine(1-) (located in endoplasmic reticulum membrane) [PMID 1324908, PMID 17905925]
   occurs in: endoplasmic reticulum membrane [PMID 17905925]
   part of: phosphatidylserine biosynthetic process [PMID 17905925]
5. phosphatidic acid transfer activity, enabled by ERMES complex (made of gem1, mdm10, mdm12, mdm34, mmm1)
   3-sn-phosphatidyl-L-serine(1-) (located in endoplasmic reticulum membrane) => 3-sn-phosphatidyl-L-serine(1-) (located in mitochondrial membrane) [GO_REF:0000033, PMID 19286980]
   occurs in: mitochondria-associated endoplasmic reticulum membrane contact site
   part of: intermembrane phospholipid transfer
   provides input for step 6 (pls1 phospholipid scramblase activity)
6. phospholipid scramblase activity, enabled by pls1 [GO_REF:0000033]
   occurs in: mitochondrion [PMID 16823372]
   output: 3-sn-phosphatidyl-L-serine(1-) (located in mitochondrial membrane) [GO_REF:0000033]
   part of: mitochondrial membrane organization [GO_REF:0000051]
7. phosphatidylserine decarboxylase activity, enabled by psd3 [PMID 19286980]
   3-sn-phosphatidyl-L-serine(1-) (located in endosome) => 1,2-diacyl-sn-glycero-3-phosphoethanolamine zwitterion (located in endosome) [PMID 19286980]
   occurs in: endosome [GO_REF:0000024]
   part of: phosphatidylethanolamine biosynthetic process [PMID 19286980]
8. phosphatidylserine decarboxylase activity, enabled by psd2 [GO_REF:0000033, PMID 19286980]
   3-sn-phosphatidyl-L-serine(1-) (located in endoplasmic reticulum membrane) => 1,2-diacyl-sn-glycero-3-phosphoethanolamine zwitterion (located in endoplasmic reticulum membrane) [GO_REF:0000033, PMID 19286980]
   occurs in: endoplasmic reticulum membrane [PMID 34818062]
   part of: phosphatidylethanolamine biosynthetic process [GO_REF:0000033, PMID 19286980]
9. phosphatidylserine decarboxylase activity, enabled by psd1 [GO_REF:0000033, PMID 19286980]
   3-sn-phosphatidyl-L-serine(1-) (located in mitochondrial membrane) => 1,2-diacyl-sn-glycero-3-phosphoethanolamine zwitterion (located in mitochondrial membrane) [GO_REF:0000033, PMID 19286980]
   occurs in: mitochondrial inner membrane [GO_REF:0000024]
   part of: phosphatidylethanolamine biosynthetic process [GO_REF:0000033, PMID 19286980]
10. diacylglycerol cholinephosphotransferase activity, enabled by ept1 [GO_REF:0000024]
   CDP-choline(1-) (located in nuclear envelope) + 1,2-diacyl-sn-glycerol (located in nuclear envelope) => 1,2-diacyl-sn-glycero-3-phosphocholine (located in nuclear envelope) [GO_REF:0000024]
   occurs in: nuclear envelope [PMID 36695178]
   part of: phosphatidylcholine biosynthetic process [GO_REF:0000024]
11. ethanolaminephosphotransferase activity, enabled by ept1 [GO_REF:0000024]
   CDP-ethanolamine(1-) (located in cytosol) + 1,2-diacyl-sn-glycerol (located in endoplasmic reticulum membrane) => 1,2-diacyl-sn-glycero-3-phosphoethanolamine zwitterion (located in endoplasmic reticulum membrane) [GO_REF:0000024]
   occurs in: endoplasmic reticulum membrane [GO_REF:0000036]
   part of: phosphatidylethanolamine biosynthetic process [GO_REF:0000024]
12. phosphatidylethanolamine N-methyltransferase activity, enabled by cho2 [GO_REF:0000033, PMID 9755189]
   1,2-diacyl-sn-glycero-3-phosphoethanolamine zwitterion (located in endoplasmic reticulum membrane) + S-adenosyl-L-methionine zwitterion (located in cytosol) => S-adenosyl-L-homocysteine zwitterion (located in cytosol) [GO_REF:0000033, PMID 9755189]
   occurs in: endoplasmic reticulum membrane [PMID 16823372]
   part of: phosphatidylcholine biosynthetic process [GO_REF:0000033]
   provides input for step 13 (cho1 phosphatidyl-N-methylethanolamine N-methyltransferase activity) [GO_REF:0000033, PMID 9755189]
13. phosphatidyl-N-methylethanolamine N-methyltransferase activity, enabled by cho1 [PMID 9755189]
   S-adenosyl-L-methionine zwitterion (located in cytosol) => S-adenosyl-L-homocysteine zwitterion (located in cytosol) [GO_REF:0000033, PMID 9755189]
   occurs in: endoplasmic reticulum [PMID 16823372]
   part of: phosphatidylcholine biosynthetic process [GO_REF:0000033, PMID 9755189]
   provides input for step 14 (cho1 phosphatidyl-N-methylethanolamine N-methyltransferase activity) [PMID 9755189]
14. phosphatidyl-N-methylethanolamine N-methyltransferase activity, enabled by cho1 [PMID 9755189]
   S-adenosyl-L-methionine zwitterion (located in cytosol) => 1,2-diacyl-sn-glycero-3-phosphocholine (located in endoplasmic reticulum membrane) + S-adenosyl-L-homocysteine zwitterion (located in cytosol) [GO_REF:0000033, PMID 9755189]
   occurs in: endoplasmic reticulum [PMID 16823372]
   part of: phosphatidylcholine biosynthetic process [GO_REF:0000033, PMID 9755189]
15. D-type glycerophospholipase activity, enabled by pld1 [GO_REF:0000033, PMID 20579106]
   1,2-diacyl-sn-glycero-3-phosphocholine (located in nuclear envelope) => 1,2-diacyl-sn-glycerol 3-phosphate(2-) (located in endoplasmic reticulum membrane) + choline (located in nuclear envelope) [GO_REF:0000033, PMID 20579106]
   occurs in: cytosol [PMID 16823372]
   part of: phosphatidic acid biosynthetic process [GO_REF:0000002]
16. choline kinase activity, enabled by eki1 [GO_REF:0000033]
   input: choline (located in nuclear envelope) [GO_REF:0000033]
   occurs in: cytosol [PMID 16823372]
   part of: phosphatidylcholine biosynthetic process [GO_REF:0000033]
   provides input for step 17 (pcy1 choline-phosphate cytidylyltransferase activity) [GO_REF:0000033]
17. choline-phosphate cytidylyltransferase activity, enabled by pcy1 [GO_REF:0000033]
   CTP(4-) (located in cytosol) => CDP-choline(1-) (located in nuclear envelope) [GO_REF:0000033, PMID 1324908, PMID 25318672]
   occurs in: nuclear envelope [GO_REF:0000033]
   part of: CDP-choline pathway [GO_REF:0000024]
18. ethanolamine kinase activity, enabled by eki1 [GO_REF:0000033]
   input: ethanolaminium(1+) (located in cytosol) [GO_REF:0000033]
   occurs in: cytosol [PMID 16823372]
   part of: phosphatidylethanolamine biosynthetic process [GO_REF:0000033]
   provides input for step 19 (ect1 ethanolamine-phosphate cytidylyltransferase activity) [GO_REF:0000033]
19. ethanolamine-phosphate cytidylyltransferase activity, enabled by ect1 [GO_REF:0000033]
   CTP(4-) (located in cytosol) => CDP-ethanolamine(1-) (located in cytosol) [GO_REF:0000033, PMID 1324908, PMID 25318672]
   occurs in: cytosol [PMID 16823372]
   part of: phosphatidylethanolamine biosynthetic process [GO_REF:0000033]
20. CTP synthase activity, enabled by cts1 [GO_REF:0000002, GO_REF:0000033]
   occurs in: cytosol [GO_REF:0000024]
   output: CTP(4-) (located in cytosol) [GO_REF:0000002, GO_REF:0000033]; ADP(3-) (located in cytosol) [GO_REF:0000002, GO_REF:0000033]
   part of: CTP biosynthetic process [GO_REF:0000002, GO_REF:0000033]
21. nucleoside diphosphate kinase activity, enabled by ndk1 [GO_REF:0000002, GO_REF:0000033, PMID 7499258]
   occurs in: cytosol [PMID 16823372]
   output: CTP(4-) (located in cytosol) [GO_REF:0000002, GO_REF:0000033, PMID 7499258]; ADP(3-) (located in cytosol) [GO_REF:0000002, GO_REF:0000033, PMID 7499258]
   part of: CTP biosynthetic process [GO_REF:0000002, PMID 7499258]
22. ATP-dependent diacylglycerol kinase activity, enabled by ptp4 [GO_REF:0000024]
   occurs in: endoplasmic reticulum membrane [GO_REF:0000033]
   output: 1,2-diacyl-sn-glycerol 3-phosphate(2-) (located in endoplasmic reticulum membrane) [GO_REF:0000024]
   part of: phosphatidic acid biosynthetic process [GO_REF:0000033, PMID 36695178]
23. phosphatidate cytidylyltransferase activity, enabled by bbl1 [PMID 1324908, PMID 25318672]
   1,2-diacyl-sn-glycerol 3-phosphate(2-) (located in endoplasmic reticulum membrane) + CTP(4-) (located in cytosol) => CDP-diacylglycerol(2-) (located in endoplasmic reticulum membrane) [PMID 1324908, PMID 25318672]
   occurs in: endoplasmic reticulum membrane [GO_REF:0000033]
   part of: CDP-diacylglycerol biosynthetic process [PMID 1324908, PMID 25318672]